Organism: Homo sapiens

Complexes listed under this subunit:
- [this subunit] x2 [PDB; PDB:2eax, PDB:2eav]

Subunit: PGLYRP4